ACBD5, acyl-CoA binding domain containing 5 (Homo sapiens)

Lipid-related gene in the LIPID MAPS Proteome Database (LMP004074). Gene ID 91452. UniProt Q8NCM9.

Synonyms: -
Map Location: 10p12.1
Summary: This gene encodes a member of the acyl-Coenzyme A binding protein family, known to function in the transport and distribution of long chain acyl-Coenzyme A in cells. This gene may play a role in the differentiation of megakaryocytes and formation of platelets. A related protein in yeast is involved in autophagy of peroxisomes. A mutation in this gene has been associated with autosomal dominant thrombocytopenia. Alternative splicing results in multiple transcript variants. [provided by RefSeq, Jul 2014]
Function: Acyl-CoA binding protein which acts as the peroxisome receptor for pexophagy but is dispensable for aggrephagy and nonselective autophagy. Binds medium- and long-chain acyl-CoA esters.
Similarity: Belongs to the ATG37 family.
Similarity: Contains 1 ACB (acyl-CoA-binding) domain.
Subcellular Location: Peroxisome membrane ; Single- pass membrane protein .
GO function: fatty-acyl-CoA binding (IEA); lipid binding (IEA)
GO process: peroxisome degradation (IMP); transport (IEA)
GO component: integral component of membrane (IEA); intracellular membrane-bounded organelle (IDA); membrane (IDA); nucleus (IDA); peroxisome (IDA)
Domains: Acyl-CoA-binding protein, ACBP; Acyl-CoA-binding protein, ACBP, conserved site; FERM/acyl-CoA-binding protein, 3-helical bundle; Membrane-associated diazepam binding inhibitor